Rala (MGI:MGI:1927243)
Organism: Mus musculus
Type: Gene Ontology causal activity model

Annotated activities:
- Rala has protein binding; input Rap1a [physical interaction: PMID 14712229]
- Rala has protein binding; input Exoc7 [physical interaction: PMID 21148297]
- Rala has protein binding; input Exoc4 [physical interaction: PMID 21148297]